Aluminum Oxide
Mus musculus, Comparative Toxicogenomics Database, MeSH D000537

Aluminum Oxide results in increased expression of:
- Casp3 (PMID 21329562)

Interactions in context:
- [Nanotubes, Carbon co-treated with Aluminum Oxide] results in increased secretion of ACTR2 protein (PMID 25598225)
- [Nanotubes, Carbon co-treated with Aluminum Oxide] results in increased secretion of C3 protein (PMID 25598225)
- [Nanotubes, Carbon co-treated with Aluminum Oxide] results in increased secretion of CAMP protein (PMID 25598225)
- [Nanotubes, Carbon co-treated with Aluminum Oxide] results in increased secretion of CD14 protein (PMID 25598225)
- [Nanotubes, Carbon co-treated with Aluminum Oxide] results in increased secretion of CLU protein (PMID 25598225)
- [Nanotubes, Carbon co-treated with Aluminum Oxide] results in increased secretion of FGB protein (PMID 25598225)
- [Aluminum Oxide co-treated with Nanotubes, Carbon] results in decreased secretion of IL1B protein (PMID 25216247)
- Aluminum Oxide inhibits the reaction [Nanotubes, Carbon results in increased secretion of IL1B protein] (PMID 25216247)
- [Aluminum Oxide co-treated with Nanotubes, Carbon] results in increased secretion of IL6 protein (PMID 25216247)
- [Nanotubes, Carbon co-treated with Aluminum Oxide] results in increased secretion of ITIH4 protein (PMID 25598225)
- [Nanotubes, Carbon co-treated with Aluminum Oxide] results in increased secretion of KLK1B16 protein (PMID 25598225)
- [Nanotubes, Carbon co-treated with Aluminum Oxide] results in increased secretion of LCN2 protein (PMID 25598225)
- [Nanotubes, Carbon co-treated with Aluminum Oxide] results in increased secretion of LTF protein (PMID 25598225)
- [Nanotubes, Carbon co-treated with Aluminum Oxide] results in increased secretion of MPO protein (PMID 25598225)
- [Nanotubes, Carbon co-treated with Aluminum Oxide] results in increased secretion of S100A8 protein (PMID 25598225)
- [Nanotubes, Carbon co-treated with Aluminum Oxide] results in increased secretion of S100A9 protein (PMID 25598225)
- [Aluminum Oxide co-treated with Nanotubes, Carbon] results in increased secretion of SPP1 protein (PMID 25216247)
- Aluminum Oxide inhibits the reaction [Nanotubes, Carbon results in increased expression of SPP1 mRNA] (PMID 25216247)
- Aluminum Oxide inhibits the reaction [Nanotubes, Carbon results in increased secretion of SPP1 protein] (PMID 25216247)
- [Aluminum Oxide co-treated with Nanotubes, Carbon] results in increased expression of TNF mRNA (PMID 25216247)

Effects on cell and tissue processes:
- Aluminum Oxide results in increased cell population proliferation, in Leukocytes (PMID 26437923)
- [Aluminum Oxide co-treated with Nanotubes, Carbon] results in increased positive regulation of interleukin-1 beta production, in Lung (PMID 25216247)
- Aluminum Oxide inhibits the reaction [Nanotubes, Carbon results in increased positive regulation of interleukin-1 beta production], in Lung (PMID 25216247)
- [Aluminum Oxide co-treated with Nanotubes, Carbon] results in increased positive regulation of interleukin-6 production, in Lung (PMID 25216247)
